Organism: Tropheryma whipplei (strain TW08/27) (Whipple's bacillus)

Sub-pathway: 5-amino-1-(5-phospho-D-ribosyl)imidazole from N(2)-formyl-N(1)-(5-phospho-D-ribosyl)glycinamide
Step 1 of 2: Phosphoribosylformylglycinamidine synthase subunit PurL, gene purL (TW803), UniProt Q83H66, EC 6.3.5.3
  N(2)-formyl-N(1)-(5-phospho-beta-D-ribosyl)glycinamide + L-glutamine + ATP + H2O = 2-formamido-N(1)-(5-O-phospho-beta-D-ribosyl)acetamidine + L-glutamate + ADP + phosphate + H(+) [RHEA:17129]
  Location: Cytoplasm
  Evidence for the pathway: by sequence model

Sub-pathway: 5-amino-1-(5-phospho-D-ribosyl)imidazole-4-carboxamide from 5-amino-1-(5-phospho-D-ribosyl)imidazole-4-carboxylate
Step 1 of 2: Phosphoribosylaminoimidazole-succinocarboxamide synthase, gene purC (TW119), UniProt Q83IB9, EC 6.3.2.6
  5-amino-1-(5-phospho-D-ribosyl)imidazole-4-carboxylate + L-aspartate + ATP = (2S)-2-[5-amino-1-(5-phospho-beta-D-ribosyl)imidazole-4-carboxamido]succinate + ADP + phosphate + 2 H(+) [RHEA:22628]
  Evidence for the pathway: by sequence model

Pathway: IMP biosynthesis via de novo pathway (purine metabolism) in Tropheryma whipplei (strain TW08/27) (Whipple's bacillus).
